Borcs6 (MGI:MGI:1919173)
GO-CAM causal activity model. Organism: Mus musculus.

Annotated activities:
- Borcs6 has protein binding; input Knstrn [physical interaction: PMID 11591653]